Organism: Homo sapiens

Subunits:
Nuclear receptor coactivator 1 (NCOA1, UniProt Q15788), EC 2.3.1.48. Nuclear receptor coactivator that directly binds nuclear receptors and stimulates the transcriptional activities in a hormone-dependent fashion. Involved in the coactivation of different nuclear receptors, such as for steroids (PGR, GR and ER), retinoids (RXRs), thyroid hormone (TRs) and prostanoids (PPARs). Also involved in coactivation mediated by STAT3, STAT5A, STAT5B and STAT6 transcription factors. Displays histone acetyltransferase activity toward H3 and H4; the relevance of such activity remains however unclear. Plays a central role in creating multisubunit coactivator complexes that act via remodeling of chromatin, and possibly acts by participating in both chromatin remodeling and recruitment of general transcription factors. Required with NCOA2 to control energy balance between white and brown adipose tissues. Required for mediating steroid hormone response. Isoform 2 has a higher thyroid hormone-dependent transactivation activity than isoform 1 and isoform 3.
Steroid receptor RNA activator 1 (SRA1, UniProt Q9HD15). Functional RNA which acts as a transcriptional coactivator that selectively enhances steroid receptor-mediated transactivation ligand-independently through a mechanism involving the modulating N-terminal domain (AF-1) of steroid receptors. Also mediates transcriptional coactivation of steroid receptors ligand-dependently through the steroid-binding domain (AF-2). Enhances cellular proliferation and differentiation and promotes apoptosis in vivo. May play a role in tumorigenesis.

Enzyme or complex: SRA-SRC-1 ribonucleoprotein complex